One subsystem of Capuani2015 - Human Core Catabolic Network (BioModels MODEL1506170000), a genome-scale metabolic model of Homo sapiens: 1 reaction.

1. citrate shuttle
   8 Acetyl-CoA + 23 ATP + 14 Nicotinamide adenine dinucleotide phosphate - reduced + 17 H2O -> Hexadecanoate (n-C16:0) + 8 Coenzyme A + 14 Nicotinamide adenine dinucleotide phosphate + 23 ADP + 23 Phosphate + 10 H+  (model)

Subsystem: Pyruvate Metabolism